Type: protein
Organism: Severe acute respiratory syndrome-related coronavirus

Targets:
- 6 ([this protein], Severe acute respiratory syndrome-related coronavirus) up-regulates Apoptosis (phenotype) (indirect). PMID 18708124
- 6 ([this protein], Severe acute respiratory syndrome-related coronavirus) down-regulates the activity of DDX58 (indirect). PMID 32529952
- 6 ([this protein], Severe acute respiratory syndrome-related coronavirus) down-regulates the activity of IRF3 (indirect). PMID 17108024
- 6 ([this protein], Severe acute respiratory syndrome-related coronavirus) down-regulates the activity of NUP98 by binding. PMID 32353860
- 6 ([this protein], Severe acute respiratory syndrome-related coronavirus) down-regulates the activity of RAE1 by binding. PMID 32353859
- 6 ([this protein], Severe acute respiratory syndrome-related coronavirus) down-regulates the activity of STAT1 by relocalization (indirect). PMID 17108024
- 6 ([this protein], Severe acute respiratory syndrome-related coronavirus) represses the expression of Interferon-type-I (protein family) by transcriptional regulation (indirect). PMID 17108024

Regulator: 6
Identifier: P59634
Protein name: ORF6 protein